EC 3.6.1.12: dCTP diphosphatase (BRENDA) (part 1 of 3)
Reaction: dCTP + H2O = dCMP + diphosphate
Class: Hydrolases > Acting on acid anhydrides > In phosphorus-containing anhydrides
Synonyms: dCTP pyrophosphatase, dCTP pyrophosphatase 1, dCTPase, dCTPase 1, dCTPase-dUTPase, DCTPP1, deoxy-CTPase, deoxycytidine triphosphatase, deoxycytidine-triphosphatase, phosphatase, deoxycytidine, tri-, RS21-C6, XTP3-TPA, XTP3-transactivated protein A
BRENDA pathways: pyrimidine metabolism
KEGG pathways: Pyrimidine metabolism
MetaCyc pathways: pyrimidine deoxyribonucleotides biosynthesis from CTP; pyrimidine deoxyribonucleotides dephosphorylation

Protein in Homo sapiens: studied in [Corson 2011]; DCTPP1 (Q9H773) [Requena 2014, Zhang 2013, Song 2015, Friese 2019, Guiomar 2016, Llona-Minguez 2017a, Llona-Minguez 2017b, Martinez-Arribas 2019, Llona-Minguez 2016, Llona-Minguez 2017c, Llona-Minguez 2017d]
Natural substrates and products in Homo sapiens: 5-methyl-dCTP + H2O -> 5-methyl-dCMP + diphosphate [Friese 2019]; dCTP + H2O -> dCMP + diphosphate [Friese 2019, Guiomar 2016, Martinez-Arribas 2019]; human all-alpha dCTP pyrophosphatase 1 (DCTPP1) is a dNTP pyrophosphatase with high affinity for dCTP and 5'-modified dCTP derivatives [Martinez-Arribas 2019]
Substrates and products in Homo sapiens: 5-iodo-dCTP + H2O -> 5-iodo-dCMP + diphosphate (good substrate) [Corson 2011]; gemcitabine triphosphate is no substrate [Corson 2011]; 5-bromo-dCTP + H2O -> 5-bromo-dCMP + diphosphate [Requena 2014, Song 2015]; 5-formyl-dCTP + H2O -> 5-formyl-dCMP + diphosphate [Requena 2014]; 5-hydroxymethyl-dCTP + H2O -> 5-hydroxymethyl-dCMP + diphosphate [Requena 2014]; 5-iodo-dCTP + H2O -> 5-iodo-dCMP + diphosphate [Requena 2014, Song 2015]; 5-methyl-dCTP + H2O -> 5-methyl-dCMP + diphosphate [Requena 2014, Song 2015]; dATP + H2O -> dAMP + diphosphate [Requena 2014, Song 2015]; dCTP + H2O -> dCMP + diphosphate [Requena 2014, Song 2015]; dTTP + H2O -> dTMP + diphosphate [Requena 2014, Song 2015]; no substrtaes: ATP, CTP, UTP, dCDP, 5-methyl-dCDP, dGTP. Poor substrate: dUTP [Requena 2014]; dUTP + H2O -> dUMP + diphosphate [Song 2015]; no substrate: dGTP [Song 2015]; aza-dCTP + H2O -> dCMP + diphosphate (the enzyme can hydrolyse the activated form of decitabine, aza-dCTP, and might constitute a novel route in the detoxification of this DNA-methylation inhibitor) [Guiomar 2016]
Metals and ions in Homo sapiens: Mg2+ (required) [Guiomar 2016]
Inhibitors (-) in Homo sapiens: 14-alpha-triptolide [Corson 2011]; 5-hydroxytriptonide [Corson 2011]; triptolide (noncompetitive inhibition) [Corson 2011]; triptonide [Corson 2011]; triptriolide [Corson 2011]; 2-methyl-4-(3-phenyl[1,2,4]triazolo[3,4-b][1,3,4]thiadiazol-6-yl)quinoline [Friese 2019]; 2-[2-[2-(2-aminoethoxy)ethoxy]ethoxy]ethyl 2-(4-methoxyphenyl)-3-methyl-4-oxo-1,2,3,3a,4,9b-hexahydro[1]benzopyrano[3,4-b]pyrrole-1-carboxylate [Friese 2019]; benzimidazole [Friese 2019]; methyl 2-(4-methoxyphenyl)-3-methyl-4-oxo-3,4-dihydro[1]benzopyrano[3,4-b]pyrrole-1-carboxylate (i.e. pyrcoumin, a pyrrolocoumarin, and a competitive inhibitor of dCTP pyrophosphatase 1 (dCTPP1). Pyrcoumin induces thermal stabilization of dCTPP1 with a shift in melting temperature of 6°C with a half-maximal effective concentration (EC50) of 0.0059 mM. 57% inhibition. Pyrcoumin impairs the direct interaction of dCTPP1 and ubiquitin carboxyl-terminal hydrolase (USP7, EC 3.4.19.12)) [Friese 2019]; no inhibitory activity by methyl 3-benzyl-2-(4-methoxyphenyl)-4-oxo-3,4-dihydro[1]benzopyrano[3,4-b]pyrrole-1-carboxylate [Friese 2019]; 1,6,7-trimethyl-8-[(4-methylphenyl)methyl]-1H-imidazo[2,1-f]purine-2,4(3H,8H)-dione (93% inhibition at 0.01 mM) [Llona-Minguez 2017a]; 1-(2-hydroxyethyl)-2,6-dimethyl-5-phenylpyrimidin-4(1H)-one (3% inhibition at 0.01 mM) [Llona-Minguez 2017a]; 1-(3-bromophenyl)-2,6-dimethyl-5-phenylpyrimidin-4(1H)-one (97% inhibition at 0.01 mM) [Llona-Minguez 2017a]; 1-(4-hydroxyphenyl)-2,6-dimethyl-5-phenylpyrimidin-4(1H)-one (80% inhibition at 0.01 mM) [Llona-Minguez 2017a]; 1-[[4-(5-methyl-4-oxo-3-phenyl-4,5-dihydro[1,2]oxazolo[4,5-c]pyridin-6-yl)phenyl]methyl]pyrrolidine-2,5-dione [Llona-Minguez 2017a]; 2,3-dimethyl-5-oxo-N-(1-phenylethyl)-5H-[1,3]thiazolo[3,2-a]pyrimidine-6-carboxamide (93% inhibition at 0.01 mM) [Llona-Minguez 2017a]; 2,6-dimethyl-1-(4-methylphenyl)-5-phenylpyrimidin-4(1H)-one (64% inhibition at 0.01 mM) [Llona-Minguez 2017a]; 2-chloro-N-(2-methyl-5-oxo-5H-[1,3,4]thiadiazolo[3,2-a]pyrimidin-6-yl)benzamide (39% inhibition at 0.01 mM) [Llona-Minguez 2017a]; 2-chloro-N-[2-(methoxymethyl)-5-oxo-5H-[1,3,4]thiadiazolo[3,2-a]pyrimidin-6-yl]benzamide (69% inhibition at 0.01 mM) [Llona-Minguez 2017a]; 2-chloro-N-[5-oxo-2-(propan-2-yl)-5H-[1,3,4]thiadiazolo[3,2-a]pyrimidin-6-yl]benzamide (91% inhibition at 0.01 mM) [Llona-Minguez 2017a]; 2-methyl-N-(4-oxo-6,7,8,9-tetrahydro-4H-pyrimido[2,1-b][1,3]benzothiazol-3-yl)benzamide (97% inhibition at 0.01 mM) [Llona-Minguez 2017a]
Inhibitors (-) in Homo sapiens: 2-[[2-(morpholin-4-yl)-2-oxoethyl]sulfanyl]-6-phenylpyrimidin-4(5H)-one (95% inhibition at 0.01 mM) [Llona-Minguez 2017a]; 3,5-dimethyl-6-phenyl[1,2]oxazolo[4,5-c]pyridin-4(5H)-one [Llona-Minguez 2017a]; 3-(2-chlorophenyl)-5-methyl-6-[4-[(pyrrolidin-1-yl)methyl]phenyl][1,2]oxazolo[4,5-c]pyridin-4(5H)-one [Llona-Minguez 2017a]; 3-(2-chlorophenyl)-5-methyl-6-[4-[(pyrrolidin-1-yl)methyl]phenyl][1,2]oxazolo[5,4-d]pyrimidin-4(5H)-one (94% inhibition at 0.01 mM) [Llona-Minguez 2017a]; 3-(2-methoxyethyl)-1,6,7-trimethyl-8-phenyl-1H-imidazo[2,1-f]purine-2,4(3H,8H)-dione (46% inhibition at 0.01 mM) [Llona-Minguez 2017a]; 3-(2-methoxyethyl)-1,7-dimethyl-8-(2-phenylpropyl)-1H-imidazo[2,1-f]purine-2,4(3H,8H)-dione (63% inhibition at 0.01 mM) [Llona-Minguez 2017a]; 3-(2-methoxyethyl)-1,7-dimethyl-8-phenyl-1H-imidazo[2,1-f]purine-2,4(3H,8H)-dione (19% inhibition at 0.01 mM) [Llona-Minguez 2017a]; 3-(4-chlorophenyl)-2,5-dimethyl-6-propylpyrazolo[1,5-a]pyrimidin-7(4H)-one (complete inhibition at 0.01 mM) [Llona-Minguez 2017a]; 3-(4-methoxyphenyl)-2-methyl-5,6,7,8-tetrahydropyrazolo[5,1-b]quinazolin-9(4H)-one (99% inhibition at 0.01 mM) [Llona-Minguez 2017a]; 3-butyl-1,6,7,8-tetramethyl-1H-imidazo[2,1-f]purine-2,4(3H,8H)-dione (56% inhibition at 0.01 mM) [Llona-Minguez 2017a]; 4-methyl-N-(4-oxo-6,7,8,9-tetrahydro-4H-pyrimido[2,1-b][1,3]benzothiazol-3-yl)benzamide (23% inhibition at 0.01 mM) [Llona-Minguez 2017a]; 5-(2-methoxyphenyl)-2-methyl-3-phenylpyrazolo[1,5-a]pyrimidin-7(4H)-one (97% inhibition at 0.01 mM) [Llona-Minguez 2017a]; 5-benzyl-3-phenyl-6-[4-[(pyrrolidin-1-yl)methyl]phenyl][1,2]oxazolo[4,5-c]pyridin-4(5H)-one [Llona-Minguez 2017a]; 5-methyl-2-phenyl-6-[4-[(pyrrolidin-1-yl)methyl]phenyl]furo[3,2-c]pyridin-4(5H)-one [Llona-Minguez 2017a]; 5-methyl-3,6-diphenyl[1,2]oxazolo[4,5-c]pyridin-4(5H)-one [Llona-Minguez 2017a]; 5-methyl-3-(pyridin-2-yl)-6-[4-[(pyrrolidin-1-yl)methyl]phenyl][1,2]oxazolo[4,5-c]pyridin-4(5H)-one [Llona-Minguez 2017a]; 5-methyl-3-(pyridin-3-yl)-6-[4-[(pyrrolidin-1-yl)methyl]phenyl][1,2]oxazolo[4,5-c]pyridin-4(5H)-one [Llona-Minguez 2017a]; 5-methyl-3-phenyl-6-[4-[(pyrrolidin-1-yl)methyl]phenyl][1,2]oxazolo[4,5-c]pyridin-4(5H)-one [Llona-Minguez 2017a]; 5-methyl-3-phenyl-6-[4-[(pyrrolidin-1-yl)methyl]phenyl][1,2]oxazolo[5,4-d]pyrimidin-4(5H)-one (88% inhibition at 0.01 mM) [Llona-Minguez 2017a]; 5-methyl-6-[4-[(4-methylpiperazin-1-yl)methyl]phenyl]-3-phenyl[1,2]oxazolo[4,5-c]pyridin-4(5H)-one [Llona-Minguez 2017a]
Inhibitors (-) in Homo sapiens: 5-methyl-6-[4-[(morpholin-4-yl)methyl]phenyl]-3-phenyl[1,2]oxazolo[4,5-c]pyridin-4(5H)-one [Llona-Minguez 2017a]; 6-butyl-2,5-dimethyl-3-phenylpyrazolo[1,5-a]pyrimidin-7(4H)-one (complete inhibition at 0.01 mM) [Llona-Minguez 2017a]; 6-butyl-3-(4-methoxyphenyl)-2,5-dimethylpyrazolo[1,5-a]pyrimidin-7(4H)-one (complete inhibition at 0.01 mM) [Llona-Minguez 2017a]; 6-chloro-2,5-dimethyl-3-phenylpyrazolo[1,5-a]pyrimidin-7(4H)-one (complete inhibition at 0.01 mM) [Llona-Minguez 2017a]; 6-chloro-2-(methoxymethyl)-5-methyl-3-phenylpyrazolo[1,5-a]pyrimidin-7(4H)-one (26% inhibition at 0.01 mM) [Llona-Minguez 2017a]; 6-[4-[(4-benzylpiperidin-1-yl)methyl]phenyl]-5-methyl-3-phenyl[1,2]oxazolo[4,5-c]pyridin-4(5H)-one [Llona-Minguez 2017a]; 6-[4-[(dimethylamino)methyl]phenyl]-5-methyl-3-phenylfuro[3,2-c]pyridin-4(5H)-one (91% inhibition at 0.01 mM) [Llona-Minguez 2017a]; 6-[4-[(dimethylamino)methyl]phenyl]-5-methyl-3-phenyl[1,2]oxazolo[4,5-c]pyridin-4(5H)-one [Llona-Minguez 2017a]; 8-benzyl-1,3,6,7-tetramethyl-1H-imidazo[2,1-f]purine-2,4(3H,8H)-dione (49% inhibition at 0.01 mM) [Llona-Minguez 2017a]; 8-benzyl-1,6,7-trimethyl-1H-imidazo[2,1-f]purine-2,4(3H,8H)-dione (85% inhibition at 0.01 mM) [Llona-Minguez 2017a]; 8-benzyl-1,7-dimethyl-1H-imidazo[2,1-f]purine-2,4(3H,8H)-dione (25% inhibition at 0.01 mM) [Llona-Minguez 2017a]; 8-benzyl-3-(2-methoxyethyl)-1,7-dimethyl-1H-imidazo[2,1-f]purine-2,4(3H,8H)-dione (93% inhibition at 0.01 mM) [Llona-Minguez 2017a]; methyl [3-(3,4-dimethoxyphenyl)-2,5-dimethyl-7-oxo-4,7-dihydropyrazolo[1,5-a]pyrimidin-6-yl]acetate (91% inhibition at 0.01 mM) [Llona-Minguez 2017a]; methyl [3-(3,4-dimethoxyphenyl)-2,6-dimethyl-7-oxo-4,7-dihydropyrazolo[1,5-a]pyrimidin-5-yl]acetate (26% inhibition at 0.01 mM) [Llona-Minguez 2017a]; high-throughput screening of a commercial compound (ChemBridge DiverSET) and and proprietary (Chemical Biology Consortium Sweden, CBCS) libraries revealing pyridone- and pyrimidinone-derived systems as inhibitors of the human dCTP pyrophosphatase 1 (dCTPase), structure-activity-relationships (SAR) and ligand efficiency scores are analyzed, overview. No inhibition by 6-[4-(benzyloxy)phenyl]-5-methyl-3-phenyl[1,2]oxazolo[4,5-c]pyridin-4(5H)-one and 2-methyl-N-(5-oxo-5H-[1,3]thiazolo[3,2-a]pyrimidin-6-yl)benzamide [Llona-Minguez 2017a]; N-(2-butyl-5-oxo-5H-[1,3,4]thiadiazolo[3,2-a]pyrimidin-6-yl)-2-chlorobenzamide (91% inhibition at 0.01 mM) [Llona-Minguez 2017a]; N-(2-butyl-5-oxo-5H-[1,3,4]thiadiazolo[3,2-a]pyrimidin-6-yl)-2-methylbenzamide (85% inhibition at 0.01 mM) [Llona-Minguez 2017a]
Inhibitors (-) in Homo sapiens: N-(2-butyl-5-oxo-5H-[1,3,4]thiadiazolo[3,2-a]pyrimidin-6-yl)-4-methylbenzamide (17% inhibition at 0.01 mM) [Llona-Minguez 2017a]; N-benzyl-2,3-dimethyl-5-oxo-5H-[1,3]thiazolo[3,2-a]pyrimidine-6-carboxamide (67% inhibition at 0.01 mM) [Llona-Minguez 2017a]; triptolide [Llona-Minguez 2017a, Llona-Minguez 2017b, Llona-Minguez 2016]; (2-chlorophenyl)[4-[3-(cyclopropylamino)-4-nitrophenyl]piperazin-1-yl]methanone (91% inhibition at 0.01 mM) [Llona-Minguez 2017b]; 1,3-dimethyl-8-(4-propanoylpiperazin-1-yl)-3,7-dihydro-1H-purine-2,6-dione (64% inhibition at 0.01 mM) [Llona-Minguez 2017b]; 1,3-dimethyl-8-[4-(2-thienylcarbonyl)-1-piperazinyl]-3,7-dihydro-1H-purine-2,6-dione (96% inhibition at 0.01 mM) [Llona-Minguez 2017b]; 1-(7-methyl-2-[[(2-methylphenyl)methyl]sulfanyl][1,2,4]triazolo[1,5-a]pyrimidin-6-yl)ethan-1-one (97% inhibition at 0.01 mM) [Llona-Minguez 2017b]; 1-phenyl-4-[4-(pyridin-2-yl)piperazin-1-yl]phthalazine (86% inhibition at 0.01 mM) [Llona-Minguez 2017b]; 1-[2-(methoxymethyl)-7-methyl[1,2,4]triazolo[1,5-a]pyrimidin-6-yl]ethan-1-one (8% inhibition at 0.01 mM) [Llona-Minguez 2017b]; 1-[4-(1-benzyl-1H-tetrazol-5-yl)-4-[(prop-2-yn-1-yl)amino]piperidin-1-yl]-3-(3-methyl-3H-diazirin-3-yl)propan-1-one [Llona-Minguez 2017b]; 1-[4-nitro-3-(1-pyrrolidinyl)phenyl]-4-(2-thienylcarbonyl)piperazine (82% inhibition at 0.01 mM) [Llona-Minguez 2017b]; 2-(1-butyl-5-methyl-1H-1,2,3-triazol-4-yl)-5-(furan-2-yl)-1,3,4-oxadiazole (18% inhibition at 0.01 mM) [Llona-Minguez 2017b]; 2-(2-chlorophenyl)-5-(5-methyl-1-phenyl-1H-1,2,3-triazol-4-yl)-1,3,4-oxadiazole (98% inhibition at 0.01 mM) [Llona-Minguez 2017b]; 2-(2-chlorophenyl)-5-[1-(4-fluorophenyl)-5-methyl-1H-1,2,3-triazol-4-yl]-1,3,4-oxadiazole (47% inhibition at 0.01 mM) [Llona-Minguez 2017b]; 2-(2-methylphenyl)-5-(5-methyl-1-phenyl-1H-1,2,3-triazol-4-yl)-1,3,4-oxadiazole (95% inhibition at 0.01 mM) [Llona-Minguez 2017b]; 2-(4-methylphenyl)-5-(5-methyl-1-phenyl-1H-1,2,3-triazol-4-yl)-1,3,4-oxadiazole (92% inhibition at 0.01 mM) [Llona-Minguez 2017b]; 2-(4-phenylpiperazin-1-yl)-4-(trifluoromethyl)quinazoline (92% inhibition at 0.01 mM) [Llona-Minguez 2017b]; 2-(furan-2-yl)-5-(5-methyl-1-phenyl-1H-1,2,3-triazol-4-yl)-1,3,4-oxadiazole (80% inhibition at 0.01 mM) [Llona-Minguez 2017b]; 2-[(2E)-2-[(1H-indol-3-yl)methylidene]hydrazinyl]-3,7-dimethylquinoline (91% inhibition at 0.01 mM) [Llona-Minguez 2017b]; 2-[(2E)-2-[(1H-indol-3-yl)methylidene]hydrazinyl]-4-methylquinoline (96% inhibition at 0.01 mM) [Llona-Minguez 2017b]
Inhibitors (-) in Homo sapiens: 2-[(E)-[2-(3,7-dimethylquinolin-2-yl)hydrazinylidene]methyl]cyclohexa-2,5-diene-1-thione (14% inhibition at 0.01 mM) [Llona-Minguez 2017b]; 2-[1-(4-fluorophenyl)-5-methyl-1H-1,2,3-triazol-4-yl]-5-phenyl-1,3,4-oxadiazole (93% inhibition at 0.01 mM) [Llona-Minguez 2017b]; 2-[4-(3-methoxyphenyl)piperazin-1-yl]-3,5,6,7-tetrahydro-4H-cyclopenta[d]pyrimidin-4-one (64% inhibition at 0.01 mM) [Llona-Minguez 2017b]; 2-[4-(3-methoxyphenyl)piperazin-1-yl]-5,6,7,8-tetrahydroquinazolin-4(3H)-one (96% inhibition at 0.01 mM) [Llona-Minguez 2017b]; 2-[4-(3-methoxyphenyl)piperazin-1-yl]-6-methyl-5-propylpyrimidin-4(3H)-one (91% inhibition at 0.01 mM) [Llona-Minguez 2017b]; 2-[4-[(2H-1,3-benzodioxol-5-yl)methyl]piperazin-1-yl]-6-tert-butylpyrimidin-4(3H)-one (96% inhibition at 0.01 mM) [Llona-Minguez 2017b]; 2-[4-[1-(3-fluorophenyl)ethenyl]piperazin-1-yl]-4-(thiophen-2-yl)-6-(trifluoromethyl)pyrimidine (85% inhibition at 0.01 mM) [Llona-Minguez 2017b]; 2-[4-[3-(trifluoromethyl)phenyl]piperazin-1-yl]-7,8-dihydroquinazolin-5(6H)-one (89% inhibition at 0.01 mM) [Llona-Minguez 2017b]; 2-[5-cyclopropyl-1-(4-methylphenyl)-1H-1,2,3-triazol-4-yl]-5-phenyl-1,3,4-oxadiazole (93% inhibition at 0.01 mM) [Llona-Minguez 2017b]; 2-[5-methyl-1-(4-methylphenyl)-1H-1,2,3-triazol-4-yl]-5-(2-methylphenyl)-1,3,4-oxadiazole (95% inhibition at 0.01 mM) [Llona-Minguez 2017b]; 2-[[(2-chlorophenyl)methyl]sulfanyl]-6,7-dihydro-5H-cyclopenta[d][1,2,4]triazolo[1,5-a]pyrimidin-8-ol (89% inhibition at 0.01 mM) [Llona-Minguez 2017b]; 2-[[(2-chlorophenyl)methyl]sulfanyl]-6,7-dihydro[1,2,4]triazolo[5,1-b]quinazolin-8(5H)-one (87% inhibition at 0.01 mM) [Llona-Minguez 2017b]; 4-chloro-2-phenyl-5-(piperazin-1-yl)pyridazin-3(2H)-one (53% inhibition at 0.01 mM) [Llona-Minguez 2017b]; 4-chloro-5-[4-(2,2-dimethylpropanoyl)piperazin-1-yl]-2-phenylpyridazin-3(2H)-one (95% inhibition at 0.01 mM) [Llona-Minguez 2017b]; 4-chloro-5-[4-(2-methoxybenzoyl)piperazin-1-yl]-2-phenylpyridazin-3(2H)-one (96% inhibition at 0.01 mM) [Llona-Minguez 2017b]; 4-chloro-5-[4-(4-ethoxybenzoyl)piperazin-1-yl]-2-phenylpyridazin-3(2H)-one (98% inhibition at 0.01 mM) [Llona-Minguez 2017b]; 4-chloro-5-[4-(methanesulfonyl)piperazin-1-yl]-2-phenylpyridazin-3(2H)-one (90% inhibition at 0.01 mM) [Llona-Minguez 2017b]; 4-methyl-2-[(2E)-2-[(1-methyl-1H-indol-3-yl)methylidene]hydrazinyl]quinoline (94% inhibition at 0.01 mM) [Llona-Minguez 2017b]; 4-methyl-2-[(2E)-2-[(pyridin-3-yl)methylidene]hydrazinyl]quinoline (5% inhibition at 0.01 mM) [Llona-Minguez 2017b]
Inhibitors (-) in Homo sapiens: 4-methyl-2-[(2E)-2-[(pyridin-4-yl)methylidene]hydrazinyl]quinoline (21% inhibition at 0.01 mM) [Llona-Minguez 2017b]; 5-(4-acetylpiperazin-1-yl)-4-chloro-2-phenylpyridazin-3(2H)-one (84% inhibition at 0.01 mM) [Llona-Minguez 2017b]; 5-(4-benzylpiperazin-1-yl)-4-chloro-2-phenylpyridazin-3(2H)-one (73% inhibition at 0.01 mM) [Llona-Minguez 2017b]; 5-ethenyl-2-[4-(3-methoxyphenyl)piperazin-1-yl]-6-methylpyrimidin-4(3H)-one (95% inhibition at 0.01 mM) [Llona-Minguez 2017b]; 5-ethyl-2-[4-(3-methoxyphenyl)piperazin-1-yl]-6-methylpyrimidin-4(3H)-one (97% inhibition at 0.01 mM) [Llona-Minguez 2017b]; 5-ethyl-2-[4-(4-methoxyphenyl)piperazin-1-yl]-6-methylpyrimidin-4(3H)-one (96% inhibition at 0.01 mM) [Llona-Minguez 2017b]; 5-ethyl-3-[[2-(1-piperidinyl)ethyl]thio]-5H-[1,2,4]triazino[5,6-b]indole (92% inhibition at 0.01 mM) [Llona-Minguez 2017b]; 5-ethyl-8-methoxy-3-[[2-(4-morpholinyl)ethyl]thio]-5H-[1,2,4]triazino[5,6-b]indole (91% inhibition at 0.01 mM) [Llona-Minguez 2017b]; 5-ethyl-8-methyl-5H-[1,2,4]triazino[5,6-b]indole-3-thiol (2% inhibition at 0.01 mM) [Llona-Minguez 2017b]; 5-methyl-3-[[2-(1-piperidinyl)ethyl]thio]-5H-[1,2,4]triazino[5,6-b]indole (93% inhibition at 0.01 mM) [Llona-Minguez 2017b]; 5-[(4-hydroxyphenyl)methyl]-2-(4-phenylpiperazin-1-yl)-1,3-thiazol-4(5H)-one (96% inhibition at 0.01 mM) [Llona-Minguez 2017b]; 6-(3,4-dimethoxyphenyl)-3-(thiophen-2-yl)[1,2,4]triazolo[3,4-b][1,3,4]thiadiazole [Llona-Minguez 2017b]; 6-chloro-5,7-dimethyl-N-[(2-methylphenyl)methyl][1,2,4]triazolo[1,5-a]pyrimidin-2-amine (94% inhibition at 0.01 mM) [Llona-Minguez 2017b]; 6-ethenyl-2-[4-[3-(trifluoromethyl)phenyl]piperazin-1-yl]pyrimidin-4(3H)-one (91% inhibition at 0.01 mM) [Llona-Minguez 2017b]; 6-[4-[(2H-1,3-benzodioxol-5-yl)methyl]piperazin-1-yl]-3-phenyl[1,2,4]triazolo[4,3-b]pyridazine (89% inhibition at 0.01 mM) [Llona-Minguez 2017b]; 7-methyl-N-phenyl-2-(pyridin-3-yl)[1,2,4]triazolo[1,5-a]pyrimidine-6-carboxamide (10% inhibition at 0.01 mM) [Llona-Minguez 2017b]; 8-methoxy-5-methyl-3-[[2-(1-piperidinyl)ethyl]thio]-5H-[1,2,4]triazino[5,6-b]indole (70% inhibition at 0.01 mM) [Llona-Minguez 2017b]; 8-[4-(2-hydroxyphenyl)piperazin-1-yl]-1,3-dimethyl-3,7-dihydro-1H-purine-2,6-dione (96% inhibition at 0.01 mM) [Llona-Minguez 2017b]; 8-[4-(4-fluorophenyl)piperazin-1-yl]-1,3-dimethyl-3,7-dihydro-1H-purine-2,6-dione (91% inhibition at 0.01 mM) [Llona-Minguez 2017b]; 8-[4-(cyclopropanecarbonyl)piperazin-1-yl]-1,3-dimethyl-3,7-dihydro-1H-purine-2,6-dione (87% inhibition at 0.01 mM) [Llona-Minguez 2017b]
Inhibitors (-) in Homo sapiens: ethyl 5-methyl-2-(pyridin-3-yl)[1,2,4]triazolo[1,5-a]pyrimidine-6-carboxylate (96% inhibition at 0.01 mM) [Llona-Minguez 2017b]; ethyl 7-phenyl-2-(pyridin-3-yl)[1,2,4]triazolo[1,5-a]pyrimidine-6-carboxylate (69% inhibition at 0.01 mM) [Llona-Minguez 2017b]; high-throughput screening of a commercial compound library (ChemBridge DiverSET) revealing diverse chemotypes as inhibitors of the human dCTP pyrophosphatase 1 (dCTPase). Triazole, triazolopyrimidine, triazinoindole, quinoline hydrazone, and arylpiperazine hits are clustered, confirmed by IC50 determinations, and their preliminary structure-activity-relationships (SAR) and ligand efficiency scores are analyzed, overview [Llona-Minguez 2017b]; N-ethyl-2-nitro-5-[4-(2-thienylcarbonyl)-1-piperazinyl]aniline (91% inhibition at 0.01 mM) [Llona-Minguez 2017b]; N-[(3-bromophenyl)methyl]-6-chloro-5,7-dimethyl[1,2,4]triazolo[1,5-a]pyrimidin-2-amine (28% inhibition at 0.01 mM) [Llona-Minguez 2017b]; N-[(4-fluorophenyl)methyl]-6-[4-(2-methylpyridine-3-sulfonyl)piperazin-1-yl]pyridazine-3-carboxamide [Llona-Minguez 2017b]; [4-(5a,9a-dihydro[1,2,4]triazolo[4,3-a]quinoxalin-4-yl)piperazin-1-yl](furan-2-yl)methanone (95% inhibition at 0.01 mM) [Llona-Minguez 2017b]; [4-[(5,6-dichloro-2-methyl-4-nitro-1H-benzimidazol-1-yl)methyl]phenyl][2,2'-(methylazanediyl-?N)di(acetato-?O)(2-)]boron [Llona-Minguez 2017b]; [4-[3-(ethylamino)-4-nitrophenyl]piperazin-1-yl](2-methylphenyl)methanone (94% inhibition at 0.01 mM) [Llona-Minguez 2017b]; [4-[3-(ethylamino)-4-nitrophenyl]piperazin-1-yl](4-ethylphenyl)methanone (92% inhibition at 0.01 mM) [Llona-Minguez 2017b]; [4-[3-(ethylamino)-4-nitrophenyl]piperazin-1-yl](4-methoxyphenyl)methanone (94% inhibition at 0.01 mM) [Llona-Minguez 2017b]; [4-[3-(ethylamino)-4-nitrophenyl]piperazin-1-yl](furan-2-yl)methanone (92% inhibition at 0.01 mM) [Llona-Minguez 2017b]; (2-((5,6-dichloro-2-methyl-4-nitro-1H-benzo[d]imidazol-1-yl)-methyl)phenyl)boronic acid [Llona-Minguez 2016]; (3-((5,6-dichloro-2-methyl-4-nitro-1H-benzo[d]imidazol-1-yl)-methyl)phenyl)boronic acid [Llona-Minguez 2016]; (4-((4-nitro-2-(trifluoromethyl)-1H-benzo[d]imidazol-1-yl)-methyl)phenyl)boronic acid [Llona-Minguez 2016]; (4-((5,6-dichloro-2-cyclopropyl-4-nitro-1H-benzo[d]imidazol-1-yl)methyl)phenyl)boronic acid [Llona-Minguez 2016]; (4-((5,6-dichloro-2-methyl-1H-benzo[d]imidazol-1-yl)methyl)-phenyl)boronic acid [Llona-Minguez 2016]; (4-((5,6-dichloro-2-methyl-4-nitro-1H-benzo[d]imidazol-1-yl)-methyl)phenyl)boronic acid [Llona-Minguez 2016]
Inhibitors (-) in Homo sapiens: (4-((5,6-difluoro-2-methyl-4-nitro-1H-benzo[d]imidazol-1-yl)-methyl)phenyl)boronic acid [Llona-Minguez 2016]; 1-(4-(1H-pyrazol-1-yl)benzyl)-5,6-dichloro-2-methyl-4-nitro-1H-benzo[d]imidazole [Llona-Minguez 2016]; 1-(4-(1H-pyrrol-1-yl)benzyl)-5,6-dichloro-2-methyl-4-nitro-1H-benzo[d]imidazole [Llona-Minguez 2016]; 1-(4-methoxybenzyl)-1H-benzo[d]imidazole [Llona-Minguez 2016]; 1-(4-methoxybenzyl)-2,5,6-trimethyl-1H-benzo[d]imidazole [Llona-Minguez 2016]; 1-(4-methoxybenzyl)-2,5,6-trimethyl-4-nitro-1H-benzo[d]-imidazole [Llona-Minguez 2016]; 1-(4-methoxybenzyl)-2-methyl-1H-benzo[d]imidazole [Llona-Minguez 2016]; 1-(4-methoxybenzyl)-2-methyl-4-nitro-1H-benzo[d]imidazole [Llona-Minguez 2016]; 1-(4-methoxybenzyl)-5,6-dimethyl-1H-benzo[d]imidazole [Llona-Minguez 2016]; 1-(benzenesulfonyl)-5,6-dichloro-2-methyl-4-nitro-1H-benzimidazole [Llona-Minguez 2016]; 1-benzyl-5,6-dichloro-2-methyl-4-nitro-1H-benzo[d]imidazole [Llona-Minguez 2016]; 2-(4-((5,6-dichloro-2-methyl-4-nitro-1H-benzo[d]-imidazol-1-yl)methyl)phenyl)-6-methyl-1,3,6,2-dioxazaborocane-4,8-dione [Llona-Minguez 2016]; 4-((5,6-dichloro-2-methyl-4-nitro-1H-benzo[d]-imidazol-1-yl)methyl)phenol [Llona-Minguez 2016]; 4-((5,6-dichloro-2-methyl-4-nitro-1H-benzo[d]imidazol-1-yl)-methyl)-2-methylthiazole [Llona-Minguez 2016]; 4-((5,6-dichloro-2-methyl-4-nitro-1H-benzo[d]imidazol-1-yl)-methyl)benzaldehyde [Llona-Minguez 2016]; 4-((5,6-dichloro-2-methyl-4-nitro-1H-benzo[d]imidazol-1-yl)-methyl)benzoic acid [Llona-Minguez 2016]; 4-((5,6-dichloro-2-methyl-4-nitro-1H-benzo[d]imidazol-1-yl)-methyl)benzonitrile [Llona-Minguez 2016]; 4-((5,6-dichloro-2-methyl-4-nitro-1H-benzo[d]imidazol-1-yl)-methyl)phenyl acetate [Llona-Minguez 2016]; 5,6-dichloro-1-((6-chloropyridin-3-yl)methyl)-2-methyl-4-nitro-1H-benzo[d]imidazole [Llona-Minguez 2016]; 5,6-dichloro-1-(2-(3,5-dimethyl-1H-pyrazol-4-yl)ethyl)-2-methyl-4-nitro-1H-benzo[d]imidazole [Llona-Minguez 2016]; 5,6-dichloro-1-(4-methoxybenzyl)-2-methyl-1H-benzo[d]-imidazole [Llona-Minguez 2016]; 5,6-dichloro-1-(4-methoxybenzyl)-2-methyl-4-nitro-1H-benzo-[d]imidazole [Llona-Minguez 2016]; 5,6-dichloro-2-methyl-1-(4-methylbenzyl)-4-nitro-1H-benzo[d]-imidazole [Llona-Minguez 2016]; 5,6-dichloro-2-methyl-4-nitro-1-(phenylsulfonyl)-1H-benzo[d]imidazole [Llona-Minguez 2016]; 5,6-dichloro-2-methyl-4-nitro-1-phenyl-1H-benzo-[d]imidazole [Llona-Minguez 2016]; 5-aza-dCTP [Llona-Minguez 2016]; boronate [Llona-Minguez 2016]; decitabine [Llona-Minguez 2016]; methyl 4-((5,6-dichloro-2-methyl-4-nitro-1H-benzo[d]imidazol-1-yl)methyl)benzoate [Llona-Minguez 2016]
Inhibitors (-) in Homo sapiens: discovery of selective inhibitors of human dCTP pyrophosphatase 1, synthesis of a series of benzimidazole derivatives, overview. N-Methyliminodiacetic acid (MIDA) boronate esters can be prepared from the parent boronic acids using Knapp's procedure. No inhibition by 1-(4-methoxybenzyl)-2-methyl-1H-benzo[d]imidazole [Llona-Minguez 2016]; discovery of a series of 3,6-disubstituted triazolothiadiazoles as potent dCTPase inhibitors. The best compounds display good correlation between enzymatic inhibition and target engagement, together with efficacy in a cellular synergy model, deeming them as a promising starting point for hit-to-lead development. Docking study, overview. The active site C of the dCTPase enzyme is used for docking. Here, the cytosine base of dCTP is wedged between Trp47 and Trp73, and formed an edge-to-face pi-pi interaction with Tyr102. H-bonds are present between the cytosine 4-amino group and His51, and the 2-oxo group and His38. Additional H-bonds are present between the ribose ring oxygen and Tyr102, the ribose 3'-OH and Asp98, the alpha-phosphate and Glu63, and the beta-phosphate and Lys121 and Arg128. The substrate triphosphate group is in close proximity to a cluster of acidic residues capable of coordinating divalent cations [Llona-Minguez 2017c]; 3-[4-(2-chloro-5-fluorophenoxy)piperidin-1-yl]-6-(5-methyl-1,3,4-oxadiazol-2-yl)pyridazine [Llona-Minguez 2017d]; piperazin-1-ylpyridazine derivatives as human dCTP pyrophosphatase 1 inhibitors, overview. Lead compounds increase dCTPase thermal and protease stability, display outstanding selectivity over related enzymes and synergize with a cytidine analogue against leukemic cells [Llona-Minguez 2017d]
Ki in Homo sapiens: 0.085 mM for triptriolide (in 50 mM Tris, pH 8.0, 100 mM KCl, 5 mM MgCl2, 100 mg/ml bovine serum albumin, 1 mM dithiothreitol, at 37°C) [Corson 2011]; 0.135 mM for triptonide (in 50 mM Tris, pH 8.0, 100 mM KCl, 5 mM MgCl2, 100 mg/ml bovine serum albumin, 1 mM dithiothreitol, at 37°C) [Corson 2011]; 0.168 mM for triptolide (in 50 mM Tris, pH 8.0, 100 mM KCl, 5 mM MgCl2, 100 mg/ml bovine serum albumin, 1 mM dithiothreitol, at 37°C) [Corson 2011]; 0.356 mM for 5-hydroxytriptonide (in 50 mM Tris, pH 8.0, 100 mM KCl, 5 mM MgCl2, 100 mg/ml bovine serum albumin, 1 mM dithiothreitol, at 37°C) [Corson 2011]; inhibition kinetics [Friese 2019]
IC50 in Homo sapiens: 0.000044 mM for benzimidazole (pH and temperature not specified in the publication, recombinant enzyme) [Friese 2019]; 0.0011 mM for 2-methyl-4-(3-phenyl[1,2,4]triazolo[3,4-b][1,3,4]thiadiazol-6-yl)quinoline (pH and temperature not specified in the publication, recombinant enzyme) [Friese 2019]; 0.0033 mM for methyl 2-(4-methoxyphenyl)-3-methyl-4-oxo-3,4-dihydro[1]benzopyrano[3,4-b]pyrrole-1-carboxylate (pH and temperature not specified in the publication, recombinant enzyme) [Friese 2019]; 0.0148 mM for 2-[2-[2-(2-aminoethoxy)ethoxy]ethoxy]ethyl 2-(4-methoxyphenyl)-3-methyl-4-oxo-1,2,3,3a,4,9b-hexahydro[1]benzopyrano[3,4-b]pyrrole-1-carboxylate (pH and temperature not specified in the publication, recombinant enzyme) [Friese 2019]; 0.00028 mM for 3-(2-chlorophenyl)-5-methyl-6-[4-[(pyrrolidin-1-yl)methyl]phenyl][1,2]oxazolo[5,4-d]pyrimidin-4(5H)-one (pH and temperature not specified in the publication) [Llona-Minguez 2017a]; 0.00058 mM for 2-methyl-N-(4-oxo-6,7,8,9-tetrahydro-4H-pyrimido[2,1-b][1,3]benzothiazol-3-yl)benzamide (pH and temperature not specified in the publication) [Llona-Minguez 2017a]; 0.00085 mM for 5-methyl-3-(pyridin-3-yl)-6-[4-[(pyrrolidin-1-yl)methyl]phenyl][1,2]oxazolo[4,5-c]pyridin-4(5H)-one (pH and temperature not specified in the publication) [Llona-Minguez 2017a]; 0.00089 mM for 1-[[4-(5-methyl-4-oxo-3-phenyl-4,5-dihydro[1,2]oxazolo[4,5-c]pyridin-6-yl)phenyl]methyl]pyrrolidine-2,5-dione (pH and temperature not specified in the publication) [Llona-Minguez 2017a]; 0.0009 mM for 6-[4-[(dimethylamino)methyl]phenyl]-5-methyl-3-phenyl[1,2]oxazolo[4,5-c]pyridin-4(5H)-one (pH and temperature not specified in the publication) [Llona-Minguez 2017a]; 0.0012 mM for 5-methyl-6-[4-[(morpholin-4-yl)methyl]phenyl]-3-phenyl[1,2]oxazolo[4,5-c]pyridin-4(5H)-one (pH and temperature not specified in the publication) [Llona-Minguez 2017a]; 0.0014 mM for 2,3-dimethyl-5-oxo-N-(1-phenylethyl)-5H-[1,3]thiazolo[3,2-a]pyrimidine-6-carboxamide (pH and temperature not specified in the publication) [Llona-Minguez 2017a]; 0.0014 mM for 5-methyl-6-[4-[(4-methylpiperazin-1-yl)methyl]phenyl]-3-phenyl[1,2]oxazolo[4,5-c]pyridin-4(5H)-one (pH and temperature not specified in the publication) [Llona-Minguez 2017a]; 0.0015 mM for 5-methyl-3-phenyl-6-[4-[(pyrrolidin-1-yl)methyl]phenyl][1,2]oxazolo[4,5-c]pyridin-4(5H)-one (pH and temperature not specified in the publication) [Llona-Minguez 2017a]; 0.0016 mM for 3-(2-chlorophenyl)-5-methyl-6-[4-[(pyrrolidin-1-yl)methyl]phenyl][1,2]oxazolo[4,5-c]pyridin-4(5H)-one (pH and temperature not specified in the publication) [Llona-Minguez 2017a]
IC50 in Homo sapiens: 0.0016 mM for 5-methyl-3-phenyl-6-[4-[(pyrrolidin-1-yl)methyl]phenyl][1,2]oxazolo[5,4-d]pyrimidin-4(5H)-one (pH and temperature not specified in the publication) [Llona-Minguez 2017a]; 0.0018 mM for 5-benzyl-3-phenyl-6-[4-[(pyrrolidin-1-yl)methyl]phenyl][1,2]oxazolo[4,5-c]pyridin-4(5H)-one (pH and temperature not specified in the publication) [Llona-Minguez 2017a]; 0.0084 mM for 5-methyl-3-(pyridin-2-yl)-6-[4-[(pyrrolidin-1-yl)methyl]phenyl][1,2]oxazolo[4,5-c]pyridin-4(5H)-one (pH and temperature not specified in the publication) [Llona-Minguez 2017a]; 0.1 mM for 3,5-dimethyl-6-phenyl[1,2]oxazolo[4,5-c]pyridin-4(5H)-one (above, pH and temperature not specified in the publication) [Llona-Minguez 2017a]; 0.1 mM for 5-methyl-2-phenyl-6-[4-[(pyrrolidin-1-yl)methyl]phenyl]furo[3,2-c]pyridin-4(5H)-one (above, pH and temperature not specified in the publication) [Llona-Minguez 2017a]; 0.1 mM for 5-methyl-3,6-diphenyl[1,2]oxazolo[4,5-c]pyridin-4(5H)-one (above, pH and temperature not specified in the publication) [Llona-Minguez 2017a]; 0.1 mM for 6-[4-[(4-benzylpiperidin-1-yl)methyl]phenyl]-5-methyl-3-phenyl[1,2]oxazolo[4,5-c]pyridin-4(5H)-one (above, pH and temperature not specified in the publication) [Llona-Minguez 2017a]; 0.00002 mM for 6-(3,4-dimethoxyphenyl)-3-(thiophen-2-yl)[1,2,4]triazolo[3,4-b][1,3,4]thiadiazole (pH and temperature not specified in the publication) [Llona-Minguez 2017b]; 0.000036 mM for N-[(4-fluorophenyl)methyl]-6-[4-(2-methylpyridine-3-sulfonyl)piperazin-1-yl]pyridazine-3-carboxamide (pH and temperature not specified in the publication) [Llona-Minguez 2017b]; 0.000047 mM for [4-[(5,6-dichloro-2-methyl-4-nitro-1H-benzimidazol-1-yl)methyl]phenyl][2,2'-(methylazanediyl-?N)di(acetato-?O)(2-)]boron (pH and temperature not specified in the publication) [Llona-Minguez 2017b]; 0.00024 mM for 2-[(2E)-2-[(1H-indol-3-yl)methylidene]hydrazinyl]-4-methylquinoline (pH and temperature not specified in the publication) [Llona-Minguez 2017b]; 0.00036 mM for 2-(2-chlorophenyl)-5-(5-methyl-1-phenyl-1H-1,2,3-triazol-4-yl)-1,3,4-oxadiazole (pH and temperature not specified in the publication) [Llona-Minguez 2017b]; 0.00037 mM for 4-methyl-2-[(2E)-2-[(1-methyl-1H-indol-3-yl)methylidene]hydrazinyl]quinoline (pH and temperature not specified in the publication) [Llona-Minguez 2017b]; 0.00052 mM for 5-[(4-hydroxyphenyl)methyl]-2-(4-phenylpiperazin-1-yl)-1,3-thiazol-4(5H)-one (pH and temperature not specified in the publication) [Llona-Minguez 2017b]
IC50 in Homo sapiens: 0.00055 mM for 5-ethyl-8-methoxy-3-[[2-(4-morpholinyl)ethyl]thio]-5H-[1,2,4]triazino[5,6-b]indole (pH and temperature not specified in the publication) [Llona-Minguez 2017b]; 0.00062 mM for 6-chloro-5,7-dimethyl-N-[(2-methylphenyl)methyl][1,2,4]triazolo[1,5-a]pyrimidin-2-amine (pH and temperature not specified in the publication) [Llona-Minguez 2017b]; 0.00066 mM for 4-chloro-5-[4-(2-methoxybenzoyl)piperazin-1-yl]-2-phenylpyridazin-3(2H)-one (pH and temperature not specified in the publication) [Llona-Minguez 2017b]; 0.00078 mM for 2-[1-(4-fluorophenyl)-5-methyl-1H-1,2,3-triazol-4-yl]-5-phenyl-1,3,4-oxadiazole (pH and temperature not specified in the publication) [Llona-Minguez 2017b]; 0.00081 mM for [4-[3-(ethylamino)-4-nitrophenyl]piperazin-1-yl](2-methylphenyl)methanone (pH and temperature not specified in the publication) [Llona-Minguez 2017b]; 0.00084 mM for 1-(7-methyl-2-[[(2-methylphenyl)methyl]sulfanyl][1,2,4]triazolo[1,5-a]pyrimidin-6-yl)ethan-1-one (pH and temperature not specified in the publication) [Llona-Minguez 2017b]; 0.00085 mM for ethyl 5-methyl-2-(pyridin-3-yl)[1,2,4]triazolo[1,5-a]pyrimidine-6-carboxylate (pH and temperature not specified in the publication) [Llona-Minguez 2017b]; 0.00086 mM for 2-(2-methylphenyl)-5-(5-methyl-1-phenyl-1H-1,2,3-triazol-4-yl)-1,3,4-oxadiazole (pH and temperature not specified in the publication) [Llona-Minguez 2017b]; 0.00091 mM for [4-[3-(ethylamino)-4-nitrophenyl]piperazin-1-yl](4-ethylphenyl)methanone (pH and temperature not specified in the publication) [Llona-Minguez 2017b]; 0.00094 mM for 5-ethyl-3-[[2-(1-piperidinyl)ethyl]thio]-5H-[1,2,4]triazino[5,6-b]indole (pH and temperature not specified in the publication) [Llona-Minguez 2017b]; 0.00098 mM for [4-(5a,9a-dihydro[1,2,4]triazolo[4,3-a]quinoxalin-4-yl)piperazin-1-yl](furan-2-yl)methanone (pH and temperature not specified in the publication) [Llona-Minguez 2017b]; 0.00099 mM for N-ethyl-2-nitro-5-[4-(2-thienylcarbonyl)-1-piperazinyl]aniline (pH and temperature not specified in the publication) [Llona-Minguez 2017b]; 0.00099 mM for 2-[5-cyclopropyl-1-(4-methylphenyl)-1H-1,2,3-triazol-4-yl]-5-phenyl-1,3,4-oxadiazole (pH and temperature not specified in the publication) [Llona-Minguez 2017b]; 0.001 mM for 2-[(2E)-2-[(1H-indol-3-yl)methylidene]hydrazinyl]-3,7-dimethylquinoline (pH and temperature not specified in the publication) [Llona-Minguez 2017b]; 0.001 mM for 6-ethenyl-2-[4-[3-(trifluoromethyl)phenyl]piperazin-1-yl]pyrimidin-4(3H)-one (pH and temperature not specified in the publication) [Llona-Minguez 2017b]

References:
[Corson 2011] Corson, T.W.; Cavga, H.; Aberle, N.; Crews, C.M. Triptolide directly inhibits dCTP pyrophosphatase (2011), ChemBioChem, 12, 1767-1773.
[Requena 2014] Requena, C.E.; Perez-Moreno, G.; Ruiz-Perez, L.M.; Vidal, A.E.; Gonzalez-Pacanowska, D. The NTP pyrophosphatase DCTPP1 contributes to the homoeostasis and cleansing of the dNTP pool in human cells (2014), Biochem. J., 459, 171-180.
[Zhang 2013] Zhang, Y.; Ye, W.Y.; Wang, J.Q.; Wang, S.J.; Ji, P.; Zhou, G.Y.; Zhao, G.P.; Ge, H.L.; Wang, Y. dCTP pyrophosphohydrase exhibits nucleic accumulation in multiple carcinomas (2013), Eur. J. Histochem., 57, e29.
[Song 2015] Song, F.F.; Xia, L.L.; Ji, P.; Tang, Y.B.; Huang, Z.M.; Zhu, L.; Zhang, J.; Wang, J.Q.; Zhao, G.P.; Ge, H.L.; Zhang, Y.; Wang, Y. Human dCTP pyrophosphatase 1 promotes breast cancer cell growth and stemness through the modulation on 5-methyl-dCTP metabolism and global hypomethylation (2015), Oncogenesis, 4, e159.
[Friese 2019] Friese, A.; Kapoor, S.; Schneidewind, T.; Vidadala, S.R.; Sardana, J.; Brause, A.; Foerster, T.; Bischoff, M.; Wagner, J.; Janning, P.; Ziegler, S.; Waldmann, H. Chemical genetics reveals a role of dCTP pyrophosphatase 1 in Wnt signaling (2019), Angew. Chem. Int. Ed. Engl., 58, 13009-13013 .
[Guiomar 2016] Guiomar, P.; Andras, H.; Beata, G.; Luis, M.; Dolores, G.; Requena, C.; Vidal, A. The nucleotidohydrolases DCTPP1 and dUTPase are involved in the cellular response to decitabine (2016), Biochem. J., 473, 2635-2643 .
[Llona-Minguez 2017a] Llona-Minguez, S.; Haeggblad, M.; Martens, U.; Johansson, L.; Sigmundsson, K.; Lundbaeck, T.; Loseva, O.; Jemth, A.S.; Lundgren, B.; Jensen, A.J.; Scobie, M.; Helleday, T. Diverse heterocyclic scaffolds as dCTP pyrophosphatase 1 inhibitors. Part 2 pyridone- and pyrimidinone-derived systems (2017), Bioorg. Med. Chem. Lett., 27, 3219-3225 .
[Llona-Minguez 2017b] Llona-Minguez, S.; Haeggblad, M.; Martens, U.; Throup, A.; Loseva, O.; Jemth, A.S.; Lundgren, B.; Scobie, M.; Helleday, T. Diverse heterocyclic scaffolds as dCTP pyrophosphatase 1 inhibitors. Part 1 triazoles, triazolopyrimidines, triazinoindoles, quinoline hydrazones and arylpiperazines (2017), Bioorg. Med. Chem. Lett., 27, 3897-3904 .
[Martinez-Arribas 2019] Martinez-Arribas, B.; Requena, C.E.; Perez-Moreno, G.; Ruiz-Perez, L.M.; Vidal, A.E.; Gonzalez-Pacanowska, D. DCTPP1 prevents a mutator phenotype through the modulation of dCTP, dTTP and dUTP pools (2019), Cell. Mol. Life Sci., 77, 1645-1660 .
[Llona-Minguez 2016] Llona-Minguez, S.; Hoeglund, A.; Jacques, S.A.; Johansson, L.; Calderon-Montano, J.M.; Claesson, M.; Loseva, O.; Valerie, N.C.K.; Lundbaeck, T.; Piedrafita, J.; Maga, G.; Crespan, E.; Meijer, L.; Moron, E.B.; Baranczewski, P.; Hagbjoerk, A.L.; Svensson, R.; Wiita, E.; Almloef, I.; Visnes, T.; Jeppsson, F.; Sigmundsson, K.; Jensen, A.J.; Artursson, P.; Jemth, A.-S.; Stenmark, P.; Berglund, U.W.; Scobie, M.; Helleday, T. Discovery of the first potent and selective inhibitors of human dCTP pyrophosphatase 1 (2016), J. Med. Chem., 59, 1140-1148 .
[Llona-Minguez 2017c] Llona-Minguez, S.; Hoeglund, A.; Wiita, E.; Almloef, I.; Mateus, A.; Calderon-Montano, J.M.; Cazares-Koerner, C.; Homan, E.; Loseva, O.; Baranczewski, P.; Jemth, A.S.; Haeggblad, M.; Martens, U.; Lundgren, B.; Artursson, P.; Lundbaeck, T.; Jenmalm Jensen, A.; Warpman Berglund, U.; Scobie, M.; , H. Identification of triazolothiadiazoles as potent inhibitors of the dCTP pyrophosphatase 1 (2017), J. Med. Chem., 60, 2148-2154 .
[Llona-Minguez 2017d] Llona-Minguez, S.; Hoeglund, A.; Ghassemian, A.; Desroses, M.; Calderon-Montano, J.M.; Burgos Moron, E.; Valerie, N.C.K.; Wiita, E.; Almloef, I.; Koolmeister, T.; Mateus, A.; Cazares-Koerner, C.; Sanjiv, K.; Homan, E.; Loseva, O.; Baranczewski, P.; Darabi, M.; Mehdizadeh, A.; Fayezi, S.; Jemth, A. Piperazin-1-ylpyridazine derivatives are a novel class of human dCTP pyrophosphatase 1 inhibitors (2017), J. Med. Chem., 60, 4279-4292 .